# glpB, anaerobic sn-glycerol-3-phosphate dehydrogenase membrane anchor subunit (Escherichia coli K-12)

Lipid-related gene in the LIPID MAPS Proteome Database (LMP007709). Gene ID 946733. UniProt P13033.

Synonyms: ECK2234; JW2236; glpC; psi-51
Summary: The GlpABC enzyme is loosely associated with the cell membrane. [More information is available at EcoCyc: EG10392].
Catalytic Activity: sn-glycerol 3-phosphate + a quinone = glycerone phosphate + a quinol.
Cofactor: Name=FMN; Xref=ChEBI:CHEBI:58210;
Function: Conversion of glycerol 3-phosphate to dihydroxyacetone. Uses fumarate or nitrate as electron acceptor.
Pathway: Polyol metabolism; glycerol degradation via glycerol kinase pathway; glycerone phosphate from sn-glycerol 3-phosphate (anaerobic route): step 1/1.
Similarity: Belongs to the anaerobic G-3-P dehydrogenase subunit B family. {ECO:0000305}.
Subcellular Location: Cell inner membrane; Peripheral membrane protein. Note=Loosely bound to the cytoplasmic membrane often occurring in vesicles associated with fumarate reductase.
Subunit: Composed of a catalytic GlpA/B dimer and of membrane bound GlpC.
KEGG pathways: Glycerophospholipid metabolism
BioCyc pathways: glycerol and glycerophosphodiester degradation; glycerol degradation I; glycerophosphodiester degradation
GO function: glycerol-3-phosphate dehydrogenase activity (IMP); sn-glycerol-3-phosphate:ubiquinone-8 oxidoreductase activity (IEA)
GO process: glycerol catabolic process (IEA)
GO component: plasma membrane (IDA)
Domains: FAD binding domain; G3P_DH_GlpB_su